Organism: Streptococcus pneumoniae (strain JJA)

Sub-pathway: (S)-lactate from pyruvate
Step 1 of 1: L-lactate dehydrogenase, gene ldh (SPJ_1135), UniProt C1CEH8, EC 1.1.1.27
  (S)-lactate + NAD(+) = pyruvate + NADH + H(+) [RHEA:23444]
  Regulation: Allosterically activated by fructose 1,6-bisphosphate (FBP).
  Location: Cytoplasm
  Evidence for the pathway: by sequence model

Pathway: pyruvate fermentation to lactate (fermentation) in Streptococcus pneumoniae (strain JJA).
